Organism: Mus musculus
Source: DIANA-TarBase (part 2 of 2)

Targets supported by HITS-CLIP, continued:
Mtbp, Mtch1, Mtch2, Mtcl2, Mtdh, Mterf3, Mtf1, Mtf2, Mtfr1, Mtfr1l, Mtg1, Mthfd1l, Mthfd2, Mthfr, Mtif2, Mtln, Mtm1, Mtmr1, Mtmr10, Mtmr14, Mtmr2, Mtmr3, Mtmr4, Mtmr6, Mtmr7,
Mtmr9, Mtnap1, Mto1, Mtor, Mtpap, Mtpn, Mtr, Mtrex, Mtrr, Mtus1, Mtx2, Muc3a, Mxd1, Mxi1, Myadm, Myb, Mybpc3, Mycbp, Mycbp2, Mycn, Myd88, Myh10, Myh11, Myh14, Myh6,
Myh7, Myh8, Myh9, Myl12a, Myl3, Myl4, Mylk, Mylk3, Mynn, Myo10, Myo18a, Myo18b, Myo1c, Myo1e, Myo1g, Myo5a, Myo9a, Myo9b, Myocd, Myom1, Myom2, Myorg, Myot, Myoz2, Mysm1,
Mzt1, N4bp1, N4bp2, N4bp2l2, NA, Naa15, Naa16, Naa20, Naa25, Naa30, Naa35, Naa40, Naa50, Naa60, Naalad2, Nab1, Nabp1, Naca, Nacc1, Nacc2, Nadk, Nadk2, Nae1, Nagk, Naip2,
Naip6, Nampt, Nanos1, Nans, Nap1l1, Nap1l4, Napa, Narf, Nars2, Nasp, Nat10, Natd1, Nav1, Nav2, Naxd, Naxe, Nbas, Nbeal1, Nbeal2, Nbr1, Ncapd2, Ncapd3, Ncapg, Ncapg2, Ncaph,
Ncaph2, Ncbp1, Ncbp2as2, Ncbp3, Nceh1, Nck1, Nck2, Nckap1, Nckap1l, Ncln, Ncoa1, Ncoa2, Ncoa3, Ncoa5, Ncoa6, Ncoa7, Ncor1, Ncor2, Ncstn, Ndc1, Nde1, Ndel1, Ndfip1, Ndfip2, Ndrg2,
Ndrg3, Ndrg4, Ndst1, Ndufa3, Ndufa5, Ndufa6, Ndufab1, Ndufaf3, Ndufaf4, Ndufb2, Ndufb9, Ndufc1, Ndufc2, Ndufs1, Ndufs2, Ndufs4, Ndufs6, Ndufs7, Ndufv2, Ndufv3, Nebl, Necap1, Nedd1, Nedd4, Nedd4l,
Nedd8, Nedd9, Nek1, Nek2, Nek4, Nek7, Nek9, Nelfa, Nelfb, Nelfcd, Nemp1, Net1, Neu3, Nf1, Nfat5, Nfatc1, Nfatc2, Nfatc3, Nfe2l1, Nfe2l2, Nfia, Nfic, Nfil3, Nfix, Nfkb1,
Nfkbia, Nfkbiz, Nfrkb, Nfu1, Nfx1, Nfya, Nfyb, Ngdn, Ngrn, Nhlrc2, Nhlrc3, Niban1, Niban2, Nicn1, Nid1, Nif3l1, Nin, Nipa2, Nipbl, Nipsnap3b, Nisch, Nit1, Nit2, Nkap, Nkrf,
Nktr, Nlk, Nln, Nlrc5, Nlrp10, Nlrx1, Nmd3, Nme1, Nme4, Nmi, Nmnat1, Nmnat3, Nmrk2, Nmt1, Noazfp, Noc2l, Noc4l, Noct, Nol10, Nol11, Nol4l, Nol7, Nol8, Nolc1, Nom1,
Nop14, Nop16, Nop53, Nop56, Nop58, Nop9, Nosip, Notch1, Notch2, Notch3, Npas2, Npat, Npc1, Npepl1, Npepps, Nphp3, Nploc4, Npm1, Nppa, Nprl2, Nptn, Nr1h2, Nr1h3, Nr2c1, Nr2c2,
Nr3c1, Nr3c2, Nr4a1, Nr4a2, Nr4a3, Nr6a1, Nrap, Nras, Nrbp1, Nrdc, Nrde2, Nrip1, Nrn1, Nrp1, Nrp2, Nrros, Nsd1, Nsd2, Nsd3, Nsfl1c, Nsg2, Nsmaf, Nsrp1, Nsun4, Nsun6,
Nt5dc1, Nt5dc3, Ntan1, Ntng2, Nub1, Nucks1, Nucleolin, Nudcd2, Nudcd3, Nudt2, Nudt4, Nudt5, Nufip2, Numa1, Numb, Nup107, Nup133, Nup153, Nup155, Nup160, Nup188, Nup205, Nup210, Nup214, Nup35,
Nup37, Nup42, Nup43, Nup50, Nup85, Nup88, Nup98, Nusap1, Nvl, Nxf1, Nxpe2, Nxpe3, Nxt2, Oard1, Oas2, Oas3, Oat, Obi1, Obscn, Obsl1, Ociad1, Ocrl, Ofd1, Oga, Ogdh,
Ogfod2, Ogfr, Ogfrl1, Ogn, Ogt, Oip5, Olfm1, Olfml2b, Olfml3, Opa1, Optn, Orai1, Orai3, Orc2, Orc5, Orc6, Ormdl1, Ormdl3, Osbp, Osbp2, Osbpl11, Osbpl2, Osbpl3, Osbpl8, Osbpl9,
Ostc, Ostf1, Ostm1, Otub1, Otud1, Otud4, Otud6b, Otud7b, Otulin, Ovca2, Oxa1l, Oxct1, Oxr1, Oxsm, Oxsr1, P2rx4, P2ry1, P2ry10, P2ry10b, P2ry12, P2ry6, P4ha1, P4hb, Pabpc1, Pacs1,
Pacs2, Pacsin2, Pacsin3, Paf1, Pafah1b1, Pafah1b2, Pafah1b3, Pag1, Paics, Paip1, Paip2, Paip2b, Pak1ip1, Pak2, Pakap, Palb2, Pald1, Palld, Pals1, Pam, Pan2, Pan3, Pank1, Pank2, Pank3,
Panx1, Papola, Papolg, Papss1, Paqr7, Paqr9, Pard3, Pard6b, Parm1, Parn, Parp1, Parp10, Parp11, Parp14, Parp3, Parp4, Parp6, Parp8, Parpbp, Parvb, Parvg, Patj, Patl1, Patz1, Pax5,
Paxbp1, Paxip1, Pbk, Pbrm1, Pbx2, Pcbp1, Pcbp2, Pcca, Pccb, Pcdh7, Pcdhga1, Pcf11, Pcgf2, Pcgf3, Pcgf5, Pcid2, Pcif1, Pclaf, Pcm1, Pcmt1, Pcmtd1, Pcmtd2, Pcnp, Pcnt, Pcnx1,
Pcp4l1, Pcx, Pcyox1, Pcyt1a, Pcyt1b, Pcyt2, Pdcd11, Pdcd1lg2, Pdcd4, Pdcd6ip, Pdcd7, Pdcl, Pde12, Pde2a, Pde3a, Pde3b, Pde4a, Pde4b, Pde4d, Pde4dip, Pde5a, Pde6d, Pde7a, Pde8a, Pdgfa,
Pdgfb, Pdgfra, Pdha1, Pdhx, Pdia3, Pdia4, Pdia6, Pdik1l, Pdk1, Pdk2, Pdk3, Pdk4, Pdlim5, Pdp2, Pdpk1, Pdpr, Pds5a, Pds5b, Pdxdc1, Pdxk, Pdzd8, Pea15a, Peak1, Pecr, Pef1,
Peli1, Pelp1, Pepd, Per1, Per3, Pex11b, Pex14, Pex3, Pex6, Pfas, Pfdn1, Pfdn5, Pfkfb2, Pfkfb3, Pfkfb4, Pfkl, Pfkm, Pfkp, Pfn1, Pfn2, Pgam1, Pgam2, Pgap2, Pgap4, Pgbd1,
Pgd, Pggt1b, Pgls, Pglyrp2, Pgm1, Pgm2l1, Pgm3, Pgm5, Pgp, Pgrmc2, Pgs1, Phactr2, Phactr4, Phaf1, Phc2, Phc3, Phf1, Phf10, Phf11c, Phf12, Phf2, Phf20, Phf20l1, Phf21a, Phf3,
Phf5a, Phf6, Phip, Phka1, Phka2, Phkb, Phldb1, Phlpp2, Phtf1, Phtf2, Phyh, Pi4k2a, Pi4k2b, Pi4ka, Pi4kb, Pias1, Pias2, Pibf1, Pick1, Piezo1, Pif1, Piga, Pigf, Pigg, Pign,
Pigo, Pigu, Pigx, Pik3ap1, Pik3c2a, Pik3c2b, Pik3ca, Pik3cb, Pik3cd, Pik3cg, Pik3r1, Pik3r4, Pikfyve, Pim1, Pim3, Pink1, Pinx1, Pip4k2a, Pip4k2b, Pip4k2c, Pip4p1, Pip4p2, Pip5k1a, Pip5k1b, Pip5k1c,
Pir, Pirb, Pirt, Pisd, Pithd1, Pitpna, Pitpnb, Pitpnc1, Pitpnm2, Pitrm1, Piwil2, Pja2, Pkd1, Pkm, Pkn1, Pkn2, Pknox1, Pkp2, Pkp4, Pla2g15, Pla2g4a, Pla2g6, Plaa, Plaat3, Plag1,
Plagl2, Plaur, Plbd1, Plcb3, Plcd1, Plce1, Plcg1, Plcl1, Plcl2, Plcxd2, Plec, Plekha1, Plekha2, Plekha3, Plekha7, Plekha8, Plekhf2, Plekhj1, Plekhm1, Plekhm2, Plekhm3, Plekho2, Plin2, Plin3, Plin4,
Plk2, Plk4, Plod2, Plpp5, Plrg1, Pls3, Plscr3, Pltp, Plxdc1, Plxdc2, Plxna1, Plxna3, Plxnb1, Plxnb2, Plxnc1, Plxnd1, Pm20d2, Pmaip1, Pmepa1, Pmf1, Pml, Pmm2, Pmpca, Pmpcb, Pms2,
Pnisr, Pnkd, Pnn, Pno1, Pnpla2, Pnpla7, Pnpla8, Pnpo, Pnpt1, Pnrc1, Podxl, Pofut1, Pofut4, Pogk, Poglut1, Poglut3, Pogz, Pola1, Pola2, Pold3, Poldip2, Poldip3, Pole, Pole2, Pole3,
Pole4, Polg, Polh, Polk, Poll, Polm, Polr1a, Polr1e, Polr2a, Polr2b, Polr2g, Polr2h, Polr2j, Polr2m, Polr3a, Polr3b, Polr3c, Polr3e, Polr3f, Polr3g, Polr3k, Pom121, Pomk, Pomp, Pon2,
Pot1a, Pou2af1, Pou2f1, Pou6f1, Ppa1, Ppara, Ppard, Ppargc1b, Ppat, Ppfia1, Ppfibp1, Ppig, Ppil3, Ppil4, Ppip5k2, Ppm1a, Ppm1f, Ppm1g, Ppm1h, Ppm1k, Ppme1, Ppp1ca, Ppp1cb, Ppp1r10, Ppp1r12a,
Ppp1r12b, Ppp1r12c, Ppp1r13b, Ppp1r14c, Ppp1r16b, Ppp1r18, Ppp1r2, Ppp1r21, Ppp1r37, Ppp1r3a, Ppp1r3b, Ppp1r3e, Ppp1r3f, Ppp1r7, Ppp1r9a, Ppp2ca, Ppp2cb, Ppp2r1a, Ppp2r1b, Ppp2r2a, Ppp2r3a, Ppp2r3c, Ppp2r5c, Ppp2r5d, Ppp3ca,
Ppp3cb, Ppp3cc, Ppp3r1, Ppp4c, Ppp4r1, Ppp4r3a, Ppp4r3b, Ppp6c, Ppp6r1, Ppp6r3, Ppt1, Pptc7, Pqbp1, Prag1, Prc1, Prcp, Prdm1, Prdm16, Prdm2, Prdm4, Prdm5, Prdx2, Prdx5, Prdx6, Prelid3b,
Prep, Prepl, Prex1, Prim1, Prkaa1, Prkaa2, Prkab2, Prkacb, Prkag1, Prkag2, Prkar1a, Prkar2a, Prkca, Prkcb, Prkcd, Prkce, Prkch, Prkci, Prkd2, Prkd3, Prkdc, Prkg1, Prkx, Prmt2ip, Prmt5,
Prmt6, Prnp, Prorsd1, Pros1, Prpf18, Prpf19, Prpf38a, Prpf39, Prpf40a, Prpf4b, Prpf6, Prps1, Prps2, Prr11, Prr12, Prr13, Prr14, Prr14l, Prr15, Prr5, Prrc2a, Prrc2b, Prrc2c, Prrg1, Prune2,
Psap, Psd4, Pskh1, Psma1, Psma2, Psma3, Psma7, Psmb10, Psmb2, Psmb4, Psmb5, Psmb7, Psmb8, Psmb9, Psmc1, Psmc2, Psmc6, Psmd11, Psmd12, Psmd13, Psmd2, Psmd3, Psmd4, Psmd5, Psmd6,
Psme1, Psme2b, Psme3, Psme4, Psmf1, Pspc1, Pstpip2, Ptar1, Ptbp1, Ptbp2, Ptbp3, Ptcd1, Ptcd3, Ptch1, Ptdss1, Ptdss2, Pten, Ptger2, Ptger4, Ptgfrn, Ptgr1, Ptgr2, Ptk2, Ptma, Ptp4a1,
Ptp4a3, Ptpa, Ptpn1, Ptpn11, Ptpn12, Ptpn13, Ptpn2, Ptpn21, Ptpn22, Ptpn23, Ptpn3, Ptpn4, Ptpn7, Ptpra, Ptprc, Ptpre, Ptprf, Ptprj, Ptprk, Ptpro, Ptprs, Ptrh2, Pts, Pttg1ip, Puf60,
Pum1, Pum2, Pura, Purb, Pus10, Pvr, Pwwp2a, Pwwp3a, Pxk, Pxn, Pygb, Pygm, Pygo2, Pym1, Qars1, Qki, Qpctl, Qrich1, Qser1, Qsox1, R3hcc1l, R3hdm1, R3hdm2, Rab10, Rab11a,
Rab11b, Rab11fip2, Rab11fip3, Rab11fip5, Rab12, Rab14, Rab18, Rab1a, Rab1b, Rab21, Rab22a, Rab23, Rab27a, Rab2a, Rab2b, Rab33b, Rab37, Rab3a, Rab3gap1, Rab3gap2, Rab3il1, Rab43, Rab5b, Rab5c, Rab6a,
Rab6b, Rab7, Rab8b, Rabac1, Rabep1, Rabgap1, Rabgap1l, Rabggta, Rabggtb, Rabif, Rabl2, Rac1, Racgap1, Rack1, Rad17, Rad18, Rad21, Rad23b, Rad50, Rad51ap1, Rad51b, Rad51c, Rad54b, Rad54l, Rad54l2,
Rai1, Rala, Ralbp1, Ralgapa1, Ralgapa2, Ralgapb, Ralgps1, Raly, Ranbp1, Ranbp10, Ranbp2, Ranbp9, Rap1b, Rap1gap2, Rap1gds1, Rap2b, Rap2c, Rapgef1, Rapgef2, Rapgef4, Rapgef6, Raph1, Rara, Rars1, Rars2,
Rasa1, Rasa2, Rasa3, Rasd1, Rasgef1a, Rasgef1b, Rasgrp1, Rasgrp3, Rasl11b, Rassf2, Rassf3, Rassf5, Raver1, Rb1, Rb1cc1, Rbbp6, Rbbp7, Rbbp9, Rbfa, Rbl1, Rbl2, Rbm12, Rbm12b2, Rbm14, Rbm15,
Rbm15b, Rbm20, Rbm22, Rbm24, Rbm25, Rbm26, Rbm27, Rbm33, Rbm34, Rbm38, Rbm39, Rbm43, Rbm4b, Rbm5, Rbms1, Rbmx, Rbmx2, Rbpj, Rbsn, Rc3h1, Rc3h2, Rcan1, Rcan3, Rcc1, Rcc2,
Rce1, Rcn1, Rcn2, Rcor1, Rcor3, Rdm1, Rdx, Reck, Reep3, Reep4, Reep5, Rel, Rela, Relch, Rell1, Rere, Resf1, Rest, Retreg1, Retreg2, Retreg3, Rev1, Rev3l, Rexo1, Rexo2,
Rfc1, Rfc3, Rflnb, Rfwd3, Rfx3, Rfx7, Rgcc, Rgl2, Rgs12, Rgs16, Rgs19, Rgs2, Rgs5, Rhbdd1, Rhbdf2, Rhbdl1, Rhno1, Rhob, Rhobtb1, Rhobtb2, Rhoc, Rhof, Rhoq, Rhot2, Ric1,
Ric8b, Rictor, Rif1, Rigi, Rilp, Rimoc1, Rin2, Rinl, Rint1, Riok3, Ripk1, Ripor2, Rlf, Rlim, Rmc1, Rmdn1, Rmdn3, Rmi2, Rmnd5a, Rmnd5b, Rnaseh2a, Rnaseh2b, Rnd3, Rnf10, Rnf103,
Rnf11, Rnf111, Rnf114, Rnf115, Rnf122, Rnf13, Rnf138, Rnf139, Rnf141, Rnf144b, Rnf145, Rnf146, Rnf149, Rnf150, Rnf152, Rnf157, Rnf168, Rnf169, Rnf19a, Rnf19b, Rnf2, Rnf213, Rnf216, Rnf220, Rnf26,
Rnf34, Rnf38, Rnf4, Rnf40, Rnf41, Rnf44, Rnf6, Rnf8, Rnft1, Rnh1, Rnmt, Rnpep, Rnpepl1, Ro60, Rock1, Rock2, Ror1, Rora, Rp1, Rp2, Rpa1, Rpa2, Rpa3, Rpe, Rpf1,
Rpf2, Rpl18a, Rpl22, Rpl23, Rpl31, Rpl37a, Rpl3l, Rpl4, Rpl7l1, Rpl9, Rpn1, Rpn2, Rpp38, Rprd1b, Rprd2, Rps13, Rps19bp1, Rps20, Rps26, Rps27l, Rps3, Rps6ka1, Rps6ka3, Rps6ka4, Rps6ka5,
Rps6kc1, Rrad, Rraga, Rragc, Rragd, Rras2, Rreb1, Rrm1, Rrm2, Rrn3, Rrp1, Rrp1b, Rsad2, Rsbn1, Rsbn1l, Rsf1, Rsl1d1, Rspry1, Rsrc1, Rsrc2, Rsrp1, Rsu1, Rtca, Rtcb, Rtf1,
Rtn3, Rtn4, Rtn4rl1, Rtp4, Rtraf, Rttn, Rubcn, Rubcnl, Rufy2, Rundc1, Runx1, Runx1t1, Runx2, Runx3, Ruvbl2, Rwdd4a, Rxrg, Ryk, Ryr2, S100pbp, S1pr1, S1pr2, Sacm1l, Sacs, Sall4,
Samd10, Samd12, Samd8, Samd9l, Samhd1, Samm50, Samtor, Sanbr, Sap130, Sap30, Sar1a, Sar1b, Sars1, Sart1, Sash1, Sash3, Sass6, Sat1, Satb1, Sav1, Sbds, Sbf1, Sbf2, Sbno1, Sc5d,
Scaf11, Scaf4, Scaf8, Scai, Scamp2, Scamp5, Scarb2, Sccpdh, Scd2, Scfd1, Scfd2, Schip1, Scml4, Scn4a, Scn5a, Scoc, Scrn3, Scube2, Scyl1, Scyl2, Sdad1, Sdc4, Sdcbp, Sdccag8, Sdf2,
Sdhaf1, Sdhaf2, Sdhb, Sdhd, Sdsl, Sec11a, Sec14l1, Sec14l2, Sec16a, Sec22a, Sec22c, Sec23a, Sec23b, Sec23ip, Sec24a, Sec24c, Sec24d, Sec31b, Sec61b, Sec62, Sec63, Secisbp2l, Seh1l, Sel1l, Selenbp1,
Selenoi, Selenop, Selenos, Selenot, Sell, Selp, Sema4a, Sema4b, Sema4d, Sema4f, Sema6d, Sema7a, Senp1, Senp2, Senp5, Senp6, Senp7, Sephs1, Septin10, Septin11, Septin2, Septin5, Septin6, Septin7, Septin9,
Serbp1, Serhl, Serinc1, Serinc3, Serinc5, Serp1, Serpina3g, Serpinb6a, Serpinb6b, Serpine1, Serpinh1, Sertad1, Sertad2, Sesn1, Sesn2, Sesn3, Sestd1, Setbp1, Setd1b, Setd2, Setd5, Setd7, Setdb1, Setx, Sf1,
Sf3b1, Sf3b3, Sf3b4, Sf3b6, Sfi1, Sfmbt2, Sfpq, Sft2d2, Sft2d3, Sgcb, Sgk1, Sgk3, Sgms1, Sgpp1, Sh2b3, Sh2d1a, Sh3bgrl, Sh3bp2, Sh3gl1, Sh3gl3, Sh3glb1, Sh3glb2, Sh3kbp1, Sh3pxd2a, Sh3rf1,
Shank3, Sharpin, Shb, Shc4, Shcbp1, Shisa5, Shmt1, Shmt2, Shoc2, Shprh, Shq1, Shtn1, Siah2, Sidt2, Sigmar1, Sik1, Sik2, Sik3, Sike1, Sin3a, Sin3b, Sipa1l1, Sipa1l3, Sirpa, Sirt1,
Sirt2, Sirt4, Sirt7, Ski, Skic3, Skida1, Skil, Skp1, Sla, Slain1, Slain2, Slamf6, Slamf7, Slbp, Slc10a3, Slc11a1, Slc11a2, Slc12a2, Slc12a6, Slc12a7, Slc15a4, Slc16a1, Slc16a10, Slc16a3, Slc16a6,
Slc17a8, Slc18a2, Slc19a2, Slc20a2, Slc22a23, Slc23a2, Slc25a10, Slc25a11, Slc25a12, Slc25a13, Slc25a17, Slc25a20, Slc25a22, Slc25a23, Slc25a24, Slc25a25, Slc25a26, Slc25a28, Slc25a30, Slc25a32, Slc25a35, Slc25a36, Slc25a37, Slc25a4, Slc25a40,
Slc25a42, Slc25a44, Slc25a46, Slc25a5, Slc25a51, Slc26a2, Slc29a2, Slc29a3, Slc2a1, Slc2a3, Slc2a6, Slc30a1, Slc30a4, Slc30a5, Slc30a6, Slc30a7, Slc30a9, Slc31a1, Slc31a2, Slc33a1, Slc35a1, Slc35a2, Slc35a3, Slc35a5, Slc35b1,
Slc35b2, Slc35b3, Slc35b4, Slc35c1, Slc35d3, Slc35e1, Slc35f5, Slc35f6, Slc35g1, Slc35g2, Slc35h1, Slc36a1, Slc36a4, Slc37a2, Slc37a3, Slc38a1, Slc38a2, Slc38a4, Slc38a7, Slc38a9, Slc39a10, Slc39a6, Slc39a9, Slc41a1, Slc41a2,
Slc43a2, Slc44a2, Slc45a4, Slc48a1, Slc49a4, Slc4a11, Slc4a1ap, Slc4a2, Slc4a3, Slc4a7, Slc50a1, Slc52a2, Slc5a3, Slc61a1, Slc6a6, Slc6a7, Slc6a8, Slc71a2, Slc72a1, Slc7a1, Slc7a6, Slc8a1, Slc9a6, Slc9a7, Slc9a8,
Slco4a1, Slf1, Slf2, Slfn1, Slfn2, Slfn5, Slk, Slmap, Slx1b, Slx4ip, Smad1, Smad2, Smad4, Smad5, Smad7, Smap1, Smap2, Smarca2, Smarca4, Smarca5, Smarcad1, Smarcb1, Smarcc1, Smarcc2, Smarcd2,
Smarcd3, Smarce1, Smc1a, Smc2, Smc3, Smc4, Smc5, Smc6, Smchd1, Smcr8, Smdt1, Smg1, Smg6, Smg7, Smim10l1, Smim10l2a, Smim12, Smim13, Smim14, Smim15, Smim8, Smox, Smpd1, Smpd4, Smpdl3a,
Smpdl3b, Smtn, Smu1, Smug1, Smurf1, Smurf2, Smyd2, Smyd3, Smyd4, Smyd5, Snai2, Snap23, Snap29, Snapc1, Snapin, Snd1, Snhg4, Snrnp200, Snrpb, Snrpb2, Sntb1, Sntb2, Snw1, Snx12, Snx13,
Snx14, Snx16, Snx17, Snx18, Snx2, Snx24, Snx25, Snx3, Snx30, Snx33, Snx4, Snx5, Snx6, Snx8, Snx9, Soat1, Socs1, Socs2, Socs3, Socs4, Socs5, Socs6, Socs7, Son, Sorbs1,
Sorbs2, Sorl1, Sort1, Sos1, Sos2, Sowahc, Sox18, Sox6, Sox9, Sp1, Sp2, Sp3, Sp4, Spag7, Spag9, Sparcl1, Spart, Spast, Spata1, Spata13, Spats2, Spcs2, Spcs3, Specc1, Spen,
Spg21, Spg7, Spin4, Spindoc, Spn, Spock2, Spop, Spopl, Spp1, Sppl2a, Sppl2b, Sppl3, Spr, Spred1, Spred3, Spring1, Spry2, Spsb1, Spta1, Sptan1, Sptb, Sptbn1, Sptlc1, Sptlc2, Sptssa,
Spty2d1, Sqle, Sqor, Sqstm1, Srbd1, Srcap, Srd5a1, Srd5a3, Srebf1, Srebf2, Srek1, Srek1ip1, Srf, Srgap2, Srgn, Sri, Srp14, Srp54c, Srp68, Srp72, Srp9, Srpk1, Srpk2, Srpra, Srprb,
Srrm1, Srrm2, Srrt, Srsf1, Srsf10, Srsf11, Srsf2, Srsf5, Srsf6, Srsf9, Srxn1, Ss18, Ss18l1, Ssb, Ssbp2, Ssbp3, Ssh1, Ssh2, Ssh3, Sspn, Ssr1, Ssr3, Ssrp1, Ssu72, St13,
St3gal1, St3gal4, St3gal5, St3gal6, St6gal1, St6galnac4, St8sia1, St8sia4, Stab1, Stag1, Stag2, Stam, Stam2, Stap2, Stard13, Stard3nl, Stard4, Stard5, Stard6, Stard7, Stat1, Stat2, Stat4, Stat5a, Stat5b,
Stat6, Stau1, Stc1, Steep1, Stil, Stim2, Stimate, Stip1, Stk11, Stk17b, Stk24, Stk26, Stk3, Stk35, Stk38, Stk38l, Stk39, Stk4, Stom, Ston2, Stradb, Strbp, Strip1, Strip2, Strn,
Strn3, Strn4, Stt3a, Stt3b, Stx12, Stx16, Stx17, Stx6, Stx7, Stxbp2, Stxbp3, Stxbp5, Styxl2, Sub1, Sucla2, Suco, Sufu, Sulf2, Sumf1, Sumo1, Sun1, Sun2, Suox, Supt16, Supt20,
Supt3, Supt5, Supt6, Supt7l, Supv3l1, Surf1, Surf4, Susd3, Susd6, Suv39h1, Suv39h2, Suz12, Svil, Swap70, Swt1, Syce2, Syde1, Syk, Syncrip, Syne1, Syne2, Syne3, Syne4, Syngr2, Synj1,
Synj2, Synj2bp, Synpo2, Synpo2l, Synrg, Sypl1, Syt11, Szrd1, Szt2, Tab2, Tab3, Tacc1, Tacc2, Tacc3, Tada2b, Taf1, Taf13, Taf1b, Taf1d, Taf2, Taf3, Taf4, Taf6, Taf7, Taf9b,
Tagln2, Tanc1, Tanc2, Tango2, Tank, Taok1, Taok2, Taok3, Tap1, Tap2, Tapt1, Tarbp2, Tardbp, Tars1, Tasl2, Tasor, Tasor2, Tasp1, Tax1bp1, Tbc1d1, Tbc1d12, Tbc1d14, Tbc1d15, Tbc1d20, Tbc1d22b,
Tbc1d2b, Tbc1d30, Tbc1d32, Tbc1d4, Tbc1d8, Tbc1d8b, Tbc1d9b, Tbcb, Tbccd1, Tbcd, Tbce, Tbcel, Tbck, Tbk1, Tbkbp1, Tbl1x, Tbl1xr1, Tbp, Tbrg1, Tbrg4, Tbx2, Tbx20, Tbx21, Tbx3, Tcaim,
Tcap, Tcea1, Tceal9, Tceanc, Tceanc2, Tcerg1, Tcf12, Tcf20, Tcf25, Tcf4, Tcf7, Tcirg1, Tcp1, Tcp11l2, Tdp2, Tdrd7, Tead1, Tec, Tecpr1, Tef, Tefm, Tek, Tent2, Tent4a, Tent4b,
Tent5a, Tent5c, Tep1, Tepsin, Terf1, Terf2ip, Tes, Tes3-ps, Tet1, Tet2, Tet3, Tex10, Tex2, Tex261, Tfam, Tfap4, Tfb1m, Tfdp1, Tfdp2, Tfe3, Tfeb, Tfg, Tfip11, Tfrc, Tgds,
Tgfb3, Tgfbr1, Tgfbr2, Tgfbr3, Tgif1, Tgif2, Tgm2, Tgoln1, Tgs1, Thada, Thap1, Thap11, Thap2, Thap4, Them6, Themis, Thg1l, Thoc1, Thoc2, Thoc5, Thoc6, Thop1, Thra, Thumpd1, Thumpd3,
Thyn1, Tia1, Tial1, Tiam1, Tie1, Tigar, Tigd2, Tigd3, Timeless, Timm10b, Timm17b, Timm44, Timp2, Timp3, Timp4, Tinf2, Tiparp, Tirap, Tjp2, Tjp3, Tk1, Tk2, Tkfc, Tkt, Tlcd3a,
Tlcd4, Tle1, Tle4, Tlk1, Tlk2, Tln1, Tln2, Tlnrd1, Tlr4, Tm6sf1, Tm9sf2, Tm9sf3, Tm9sf4, Tma7, Tmbim1, Tmbim6, Tmc7, Tmc8, Tmcc1, Tmcc3, Tmco1, Tmco6, Tmed5, Tmed7, Tmed8,
Tmem106b, Tmem109, Tmem11, Tmem117, Tmem123, Tmem126b, Tmem127, Tmem128, Tmem129, Tmem131, Tmem131l, Tmem135, Tmem143, Tmem150c, Tmem154, Tmem156, Tmem161b, Tmem163, Tmem164, Tmem165, Tmem167, Tmem167b, Tmem168, Tmem170, Tmem170b,
Tmem18, Tmem181a, Tmem182, Tmem186, Tmem209, Tmem214, Tmem219, Tmem230, Tmem234, Tmem243, Tmem245, Tmem248, Tmem256, Tmem259, Tmem33, Tmem38a, Tmem38b, Tmem39b, Tmem41a, Tmem45a, Tmem50b, Tmem59, Tmem60, Tmem63b, Tmem64,
Tmem65, Tmem68, Tmem69, Tmem70, Tmem71, Tmem86a, Tmem87a, Tmem87b, Tmem94, Tmem97, Tmem9b, Tmf1, Tmod1, Tmod3, Tmpo, Tmppe, Tmsb10, Tmsb4x, Tmtc2, Tmx1, Tmx3, Tmx4, Tnf, Tnfaip1, Tnfaip3,
Tnfaip8, Tnfaip8l1, Tnfaip8l2, Tnfrsf11a, Tnfrsf18, Tnfrsf19, Tnfrsf1a, Tnfrsf1b, Tnfrsf21, Tnfrsf22, Tnfrsf26, Tnfrsf4, Tnfsf10, Tnfsf11, Tnfsf12, Tnfsf8, Tnik, Tnks, Tnks2, Tnnc1, Tnni3k, Tnpo1, Tnpo2, Tnpo3, Tnrc18,
Tnrc6b, Tnrc6c, Tns1, Tns2, Tns3, Tns4, Tob1, Tob2, Togaram1, Tollip, Tom1l2, Tomm20, Tomm22, Tomm40l, Tomm7, Tomm70a, Top1, Top2a, Top2b, Top3b, Topbp1, Topors, Tor1a, Tor1aip1, Tor1aip2,
Tor1b, Tor3a, Tor4a, Tox, Tox4, Tpcn1, Tpcn2, Tpd52, Tpd52l2, Tpi1, Tpm1, Tpm3, Tpm3-rs7, Tpp1, Tpp2, Tpr, Tprg1l, Tpx2, Tra2a, Tradd, Traf3ip2, Traf6, Traf7, Trafd1, Trak1,
Trak2, Tram1, Trap1, Trappc10, Trappc11, Trappc12, Trappc13, Trappc3, Trappc4, Trappc5, Trappc8, Trat1, Trdmt1, Trem2, Trib1, Trim13, Trim16, Trim21, Trim23, Trim25, Trim27, Trim28, Trim30d, Trim32, Trim33,
Trim35, Trim36, Trim37, Trim41, Trim44, Trim54, Trim55, Trim59, Trim63, Trim72, Trio, Trip10, Trip11, Trip12, Trip13, Trmt10b, Trmt11, Trmt1l, Trmt5, Trmt6, Trp53, Trp53bp2, Trp53inp1, Trp53inp2, Trpc4ap,
Trpm7, Trps1, Trpv2, Trrap, Trub2, Tsc1, Tsc2, Tsc22d2, Tsc22d3, Tsg101, Tshz1, Tspan12, Tspan9, Tspyl1, Tspyl3, Tspyl4, Tsr1, Ttbk2, Ttc13, Ttc14, Ttc17, Ttc21b, Ttc3, Ttc33, Ttc39b,
Ttc4, Ttc7, Ttc7b, Ttc8, Ttc9c, Tti1, Ttll12, Ttll4, Ttn, Ttpal, Tuba4a, Tubb4b, Tubb5, Tubb6, Tubd1, Tube1, Tubg1, Tubgcp5, Tubgcp6, Tuft1, Tusc2, Tut4, Tut7, Tvp23b, Twf1,
Twf2, Twsg1, Txlna, Txlnb, Txndc11, Txndc12, Txndc16, Txndc17, Txndc5, Txndc9, Txnip, Txnl1, Txnrd1, Tyk2, Tyms, U2af2, U2surp, Uba1, Uba2, Uba3, Uba5, Uba6, Ubac1, Ubald2, Ubap1,
Ubap2, Ubap2l, Ubash3a, Ubash3b, Ubc, Ube2a, Ube2b, Ube2d1, Ube2d3, Ube2e1, Ube2e2, Ube2f, Ube2g1, Ube2g2, Ube2h, Ube2j1, Ube2k, Ube2l3, Ube2m, Ube2o, Ube2q1, Ube2q2, Ube2r2, Ube2v2, Ube2w,
Ube2z, Ube3a, Ube3b, Ube3c, Ube4a, Ube4b, Ubfd1, Ubiad1, Ubl3, Ubl4a, Ubn1, Ubn2, Ubp1, Ubqln1, Ubqln2, Ubqln4, Ubr1, Ubr2, Ubr4, Ubr5, Ubr7, Ubtf, Ubxn2b, Ubxn4, Ubxn7,
Ubxn8, Uchl5, Uck2, Ucp2, Ufd1, Ufl1, Ufsp2, Ugcg, Ugdh, Ugp2, Ugt1a7c, Uhmk1, Uhrf2, Ulk1, Ulk2, Umad1, Umps, Unc13d, Unc45b, Unc50, Unc5cl, Unc93b1, Unk, Unkl, Upf1,
Upf2, Uqcc3, Uqcc6, Uqcrb, Uqcrc1, Uqcrc2, Uqcrh, Urb2, Urgcp, Uri1, Urod, Usf1, Usf3, Uso1, Usp10, Usp12, Usp13, Usp14, Usp15, Usp16, Usp18, Usp19, Usp21, Usp22, Usp24,
Usp25, Usp28, Usp3, Usp31, Usp32, Usp33, Usp34, Usp36, Usp37, Usp38, Usp4, Usp40, Usp42, Usp45, Usp47, Usp49, Usp5, Usp53, Usp6nl, Usp7, Usp8, Usp9x, Uspl1, Utp15, Utp18,
Utp20, Utp23, Utp6, Utrn, Uty, Uxs1, Vac14, Vamp2, Vapa, Vapb, Vars1, Vasp, Vat1, Vav2, Vbp1, Vcl, Vcpip1, Vcpkmt, Vdac1, Vdac2, Vegfa, Vegfc, Vezf1, Vgll4, Vhl,
Vim, Virma, Vldlr, Vma12, Vma21, Vmn1r66, Vmp1, Vps13a, Vps13b, Vps13c, Vps13d, Vps18, Vps25, Vps26a, Vps26b, Vps26c, Vps29, Vps33a, Vps35, Vps35l, Vps37a, Vps37c, Vps39, Vps4b, Vps50,
Vps52, Vps53, Vps54, Vrk1, Vrk3, Vta1, Vwa5a, Vwa8, Wac, Wapl, Wars1, Was, Wasf2, Washc4, Washc5, Wasl, Wbp11, Wbp1l, Wbp4, Wdcp, Wdfy1, Wdfy2, Wdfy3, Wdfy4, Wdr1,
Wdr13, Wdr19, Wdr20, Wdr26, Wdr3, Wdr33, Wdr35, Wdr37, Wdr43, Wdr44, Wdr45, Wdr45b, Wdr47, Wdr48, Wdr59, Wdr6, Wdr7, Wdr75, Wdr76, Wdr81, Wdr82, Wdr83os, Wdr89, Wdtc1, Wee1,
Wfs1, Wipf2, Wipf3, Wipi1, Wipi2, Wiz, Wls, Wrn, Wrnip1, Wsb1, Wtap, Wwc2, Wwp1, Xab2, Xaf1, Xbp1, Xdh, Xiap, Xirp1, Xirp2, Xk, Xpnpep1, Xpnpep3, Xpo1, Xpo5,
Xpo6, Xpo7, Xpot, Xpr1, Xrcc2, Xrcc4, Xrcc6, Xrn1, Xrn2, Xtbd1, Xxylt1, Xylt2, Yars2, Ybx1, Yeats2, Yes1, Yif1b, Yipf2, Yipf3, Yipf4, Yipf5, Yipf6, Ylpm1, Yme1l1, Yod1,
Ypel2, Ypel3, Ythdc1, Ythdf1, Ythdf2, Ythdf3, Ywhab, Ywhae, Ywhag, Ywhah, Ywhaz, Yy1, Zap70, Zbed6, Zbtb1, Zbtb10, Zbtb11, Zbtb20, Zbtb21, Zbtb24, Zbtb25, Zbtb26, Zbtb33, Zbtb34, Zbtb35,
Zbtb37, Zbtb38, Zbtb39, Zbtb4, Zbtb41, Zbtb43, Zbtb44, Zbtb46, Zbtb6, Zbtb7a, Zbtb7b, Zbtb8os, Zbtb9, Zc3h12d, Zc3h14, Zc3h4, Zc3h6, Zc3h7b, Zc3h8, Zc3hav1, Zc3hav1l, Zcchc2, Zcchc24, Zcchc3, Zcchc4,
Zcchc8, Zdhhc1, Zdhhc12, Zdhhc13, Zdhhc15, Zdhhc16, Zdhhc17, Zdhhc18, Zdhhc20, Zdhhc21, Zdhhc3, Zdhhc8, Zdhhc9, Zeb1, Zeb2, Zer1, Zfand2a, Zfand3, Zfand5, Zfand6, Zfat, Zfc3h1, Zfhx3, Zfp101, Zfp106,
Zfp11, Zfp111, Zfp119a, Zfp141, Zfp142, Zfp143, Zfp148, Zfp160, Zfp207, Zfp213, Zfp217, Zfp236, Zfp24, Zfp26, Zfp263, Zfp266, Zfp273, Zfp275, Zfp277, Zfp280b, Zfp280c, Zfp280d, Zfp281, Zfp282, Zfp292,
Zfp296, Zfp317, Zfp322a, Zfp329, Zfp354c, Zfp36, Zfp362, Zfp367, Zfp369, Zfp36l1, Zfp36l2, Zfp385b, Zfp39, Zfp395, Zfp407, Zfp408, Zfp410, Zfp414, Zfp422, Zfp438, Zfp445, Zfp451, Zfp456, Zfp46, Zfp462,
Zfp472, Zfp473, Zfp507, Zfp51, Zfp512, Zfp512b, Zfp513, Zfp516, Zfp518a, Zfp518b, Zfp52, Zfp53, Zfp54, Zfp568, Zfp592, Zfp597, Zfp598, Zfp60, Zfp608, Zfp609, Zfp62, Zfp622, Zfp638, Zfp644, Zfp646,
Zfp65, Zfp652, Zfp654, Zfp664, Zfp677, Zfp687, Zfp689, Zfp69, Zfp703, Zfp704, Zfp706, Zfp707, Zfp708, Zfp710, Zfp715, Zfp729a, Zfp729b, Zfp738, Zfp740, Zfp748, Zfp760, Zfp763, Zfp770, Zfp775, Zfp800,
Zfp808, Zfp81, Zfp810, Zfp827, Zfp831, Zfp84, Zfp865, Zfp866, Zfp87, Zfp871, Zfp874a, Zfp874b, Zfp90, Zfp91, Zfp933, Zfp948, Zfp954, Zfp961, Zfpl1, Zfpm1, Zfr, Zfx, Zfyve16, Zfyve21, Zfyve28,
Zfyve9, Zhx1, Zhx2, Zhx3, Zkscan1, Zkscan8, Zmiz1, Zmpste24, Zmym1, Zmym2, Zmym3, Zmym4, Zmym5, Zmynd11, Zmynd8, Znfx1, Zng1, Znhit1, Znrd2, Znrf1, Znrf2, Znrf3, Zpr1, Zranb1, Zranb2,
Zscan12, Zscan22, Zscan26, Zswim3, Zswim4, Zswim7, Zswim8, Zwint, Zxdb, Zxdc, Zyg11b, Zyx, Zzef1, Zzz3

Targets supported by HITS-CLIP; Luciferase Reporter Assay; Other; qPCR; Western Blot (2):
- Mapk14 (mitogen-activated protein kinase 14)
- Stat3 (signal transducer and activator of transcription 3)

Targets supported by HITS-CLIP; qCLASH (39):
Atad2b Atg16l1 Atg2a Atg2b Bmpr2 Btrc Ccnd1 Csnk1a1 Dmxl1 Dmxl2 Echs1 Eif3f Gba2 Gramd1b Hbp1 Hif1an Itpkb Kpnb1 Mcm3ap Mlec Mylip Neo1 Picalm Polq Ppp1r15b
Ppp1r8 Prpf8 Rab11fip1 Ranbp6 Sgpl1 Slc3a2 Snx27 Tnrc6a Trib2 Ubr3 Wnk1 Zbtb18 Zfyve26 Zmat3

Targets supported by qCLASH (9):
Dcbld2 B630019K06Rik Arpp19 Prdx3 Slc24a3 Mast2 Pigm Kpna2rt Morf4l1

Targets supported by qPCR (1):
Bmp4

microRNA: mmu-miR-106b-5p
